# ATP-dependent RNA helicase hrpA (hrpA, b1413, UniProt P43329)

Organism: Escherichia coli K-12 MG1655
EC: 3.6.4.13
Location: Cytoplasmic
General function: Replication, recombination and repair
Specific function: Not yet known